Reaction: 2,3-bis-O-geranylgeranyl-sn-glycero-1-phospho-1'-myo-inositol (MNXM16147) [side 1] + H(+) (MNXM1) [side 2] + ADP (MNXM40333) [side 2] + phosphate (MNXM9) [side 2] = 2,3-bis-O-geranylgeranyl-sn-glycero-1-phospho-1'-myo-inositol (MNXM16147) [side 2] + ATP (MNXM3) [side 2] + H2O (WATER) [side 2]
Mass and charge balanced. Transport between compartments.
Compounds:
- 2,3-bis-O-geranylgeranyl-sn-glycero-1-phospho-1'-myo-inositol (MNXM16147; metacycM:CPD-11918), C49H82O11P, charge -1, SMILES CC(C)=CCC/C(C)=C/CC/C(C)=C/CC/C(C)=C/COC[C@@H](COP(=O)([O-])O[C@@H]1[C@H](O)[C@H](O)[C@@H](O)[C@H](O)[C@H]1O)OC/C=C(\C)CC/C=C(\C)CC/C=C(\C)CCC=C(C)C
- H(+) (MNXM1; mnx:PROTON), H, charge 1, SMILES [H+]
- ADP (MNXM40333; chebi:456216), C10H12N5O10P2, charge -3, SMILES NC1=NC=NC2=C1N=CN2[C@@H]1O[C@H](COP(=O)([O-])OP(=O)([O-])[O-])[C@@H](O)[C@H]1O
- phosphate (MNXM9; chebi:43474), HO4P, charge -2, SMILES [H]OP(=O)([O-])[O-]
- ATP (MNXM3; chebi:30616), C10H12N5O13P3, charge -4, SMILES NC1=NC=NC2=C1N=CN2[C@@H]1O[C@H](COP(=O)([O-])OP(=O)([O-])OP(=O)([O-])[O-])[C@@H](O)[C@H]1O
- H2O (WATER; mnx:WATER), H2O, charge 0, SMILES [H]O[H]

The same reaction in each source database:
- ModelSEED: H2O [inside] + ATP [inside] + AI [inside] = ADP [inside] + Phosphate [inside] + H+ [inside] + AI [outside]

Names: Mg2+-ATPase; 3.6.3.1-RXN.ce.metaexp.CPD-11918_CPD-11918; ATP phosphohydrolase (phospholipid-flipping); aminophospholipid-transporting ATPase; flippase; phospholipid-translocating ATPase
EC numbers: 3.6.3.1 (Transferred entry: 7.6.2.1)
Source identifiers: ModelSEED rxn18195
MetaNetX MNXR174523
